Ortholog: cell division topological specificity factor
KEGG ortholog K03608
Symbol: minE

[Functional classification]
  KEGG Orthology (KO) > Brite Hierarchies > Protein families: genetic information processing > Chromosome and associated proteins
  KEGG Orthology (KO) > Brite Hierarchies > Protein families: signaling and cellular processes > Cytoskeleton proteins
  Chromosome and associated proteins > Prokaryotic type > Chromosome partitioning proteins > Inhibitors of FtsZ assembly
  Cytoskeleton proteins > Prokaryotic cytoskeleton proteins > MinD / ParA class of bacterial cytoskeletal proteins

[Genes in model organisms]
  Escherichia coli K-12 MG1655: minE
  Pseudomonas aeruginosa PAO1: minE
  Synechocystis sp. PCC 6803: minE

[Cross-references]
  COG: COG0851

[References]
  Li G and Young KD. Isolation and identification of new inner membrane-associated proteins that localize to cell poles in Escherichia coli. Mol Microbiol 84:276-95 (2012) PMID:22380631
